Pathway figure: Functional and metabolic characteristics of alveolar macrophages (AMs) under homeostatic conditions
Paper: Macrophage Immunometabolism in Pulmonary Homeostasis and Chronic Lung Diseases. Cong Xie, et al. Int J Biol Sci. 2025;21(15). PMC12631069, F2
Candidate Homo sapiens genes, from OCR of the figure and alias matching: VHL, INSIG1, BACH2, MTOR, ABCG1

Caption: Functional and metabolic characteristics of alveolar macrophages (AMs) under homeostatic conditions. Under steady-state conditions, AMs maintain immune tolerance and regulate pulmonary surfactant—a lipoprotein complex produced by respiratory epithelial cells to lubricate the lungs and facilitate frictionless expansion/contraction—through anti-inflammatory signaling and lipolytic metabolism. Equipped with robust phagocytic capacity, AMs efficiently clear apoptotic/senescent cells and inhaled particles, serving as the first line of defense against airborne pathogens. Their energy metabolism primarily relies on oxidative phosphorylation (OXPHOS) and fatty acid oxidation (FAO), a process governed by peroxisome proliferator-activated receptor-γ (PPARγ)-driven transcriptional programs and modulated by epithelial-derived signals such as granulocyte-macrophage colony-stimulating factor (GM-CSF). Impaired cholesterol handling, including deficiencies in liver X receptor (LXR) and its downstream transporter ABCG1 (ATP-binding cassette subfamily G member 1), can lead to pathological surfactant accumulation, as observed in pulmonary alveolar proteinosis. Furthermore, oxygen-sensing pathways such as the von Hippel-Lindau (VHL)-HIF axis shape AM identity and metabolic states, highlighting the critical role of tightly regulated lipid metabolism in maintaining pulmonary homeostasis. BACH2, BTB and CNC homology 2; HDL, high-density lipoprotein; INSIG, insulin-induced gene; SREBP1, sterol regulatory element-binding protein 1. This figure was substantially revised and repurposed based on Figure 2A from Wculek SK et al., Cell Mol Immunol. 2022;19:384-408
